4 reactions in ModelSEED biochemistry, ordered through shared intermediates.

1. rxn17135 | crepenynate synthase | O2 + H+ + Linoleate + NADH-P-OR-NOP <=> 2 H2O + Crepenynate + NAD-P-OR-NOP | EC 1.14.99.33
2. rxn35631 | crepenynate synthase | NADPH + O2 + H+ + Linoleate => 2 H2O + NADP + Crepenynate | EC 1.14.99.33
3. rxn35632 | crepenynate synthase | NADH + O2 + H+ + Linoleate => 2 H2O + NAD + Crepenynate | EC 1.14.99.33
4. rxn46699 | unnamed reaction | O2 + 2 H+ + 2 FERROCYTOCHROME-B5 + Linoleoyl-groups <=> 2 H2O + 2 FERRICYTOCHROME-B5 + Glycerolipid-crepenynate | EC 1.14.19.39

The MetaCyc pathway above is crepenynate biosynthesis.
Classes: Fatty Acid Containing acetylenic bond Biosynthesis; Polyunsaturated Fatty Acid Biosynthesis; Unsaturated Fatty Acid Biosynthesis; Fatty Acid Biosynthesis; Fatty Acid and Lipid Biosynthesis